Organism: Coxiella burnetii (strain RSA 493 / Nine Mile phase I)

Sub-pathway: sn-glycerol 3-phosphate from glycerol
Step 1 of 1: Glycerol kinase, gene glpK (CBU_0932), UniProt Q83D14, EC 2.7.1.30
  glycerol + ATP = sn-glycerol 3-phosphate + ADP + H(+) [RHEA:21644]
  Regulation: Inhibited by fructose 1,6-bisphosphate (FBP).
  Function: Key enzyme in the regulation of glycerol uptake and metabolism. Catalyzes the phosphorylation of glycerol to yield sn-glycerol 3-phosphate.
  Evidence for the pathway: by sequence model

Pathway: glycerol degradation via glycerol kinase pathway (polyol metabolism) in Coxiella burnetii (strain RSA 493 / Nine Mile phase I).
